# dTDP-beta-L-rhodosamine:aklavinone 7-alpha-L-rhodosaminyltransferase
KEGG reaction R09331

[Equation]
Aklavinone + dTDP-beta-L-rhodosamine <=> Aclacinomycin T + dTDP

[Compounds]
dTDP (C00363, C10H16N2O11P2)
Aklavinone (C12424, C22H20O8)
Aclacinomycin T (C18634, C30H35NO10)
dTDP-beta-L-rhodosamine (C18643, C18H31N3O13P2)

[Substrate-product pairs]
dTDP / dTDP-beta-L-rhodosamine (RC00005)
Aklavinone / Aclacinomycin T (RC00049)

[Pathways]
Biosynthesis of type II polyketide products (map01057)
Biosynthesis of secondary metabolites (map01110)

[Enzymes]
aklavinone 7-L-rhodosaminyltransferase (EC 2.4.1.326)

[Orthologs]
aklavinone 7-alpha-L-rhodosaminyltransferase (aknS, K15946)
aklavinone 7-alpha-L-rhodosaminyltransferase auxiliary protein (aknT, K15947)

[Cross-references]
RHEA: 41567
